A KEGG ortholog group

[Functional classification]
- KEGG Orthology (KO) > Brite Hierarchies > Protein families: genetic information processing > Membrane trafficking
- Membrane trafficking > Endocytosis > Phagocytosis > Opsonins

Name of this ortholog: C1q-related factor
KEGG ortholog K23284
Symbol: C1QL

[Genes in model organisms]
- Homo sapiens (human): C1QL1, C1QL2, C1QL4, C1QL3
- Mus musculus (house mouse): C1ql2, C1ql3, C1ql1, C1ql4
- Rattus norvegicus (rat): C1ql2, C1ql4, C1ql1, C1ql3
- Danio rerio (zebrafish): cbln18, cbln20, c1ql2, cbln14, c1ql4l, cbln13, cbln11, c1ql3a, cbln17, 103910098, c1ql3b, c1ql1l2, c1ql4a, cbln10, cbln9, cbln8, c1ql4b, si:dkeyp-110c7.4, c1ql1, c1ql1l, cbln6, si:ch211-142d6.2

[References]
- Berube NG et al. Cloning and characterization of CRF, a novel C1q-related factor, expressed in areas of the brain involved in motor function. Brain Res Mol Brain Res 63:233-40 (1999) PMID:9878755
